Organism: Homo sapiens

Complexes listed under this subunit:
- [this subunit] x2, GTF2H3 x2 [PDB; PDB:5o85]

Subunit: GTF2H2